3',5'-Cyclic IMP (cpd00698) in ModelSEED biochemistry

formula C10H10N4O7P, charge -1, mass 329.0; SMILES O=c1[nH]cnc2c1ncn2[C@@H]1O[C@@H]2COP(=O)([O-])O[C@H]2[C@H]1O; InChIKey DMJWGQPYNRPLGA-KQYNXXCUSA-M

Synonyms: Inosine 3',5'-cyclic monophosphate; ainosine cyclic-monophosphate; cIMP; cyclic 3',5'-IMP; cyclic-3',5'-inosine monophosphate; cyclic-IMP; inosine 3',5'-cyclic phosphate; inosine cyclic-3',5'-monophosphate

KEGG C00943; MetaCyc CPD-19758; ChEBI 134197; BiGG 35cimp

Formed in:
- H2O + H+ + cAMP => NH3 + 3',5'-Cyclic IMP (rxn46927, EC 3.5.4.46)
Consumed in:
- H2O + 3',5'-Cyclic IMP => H+ + IMP (rxn09560)